Fatty acid beta-oxidation in Acinetobacter baumannii (strain ATCC 17978 / DSM 105126 / CIP 53.77 / LMG 1025 / NCDC KC755 / 5377)

Class: Lipid metabolism

Member: 3-ketoacyl-CoA thiolase, gene fadA (A1S_0305), UniProt A3M1H9, EC 2.3.1.16
  an acyl-CoA + acetyl-CoA = a 3-oxoacyl-CoA + CoA [RHEA:21564]
  Location: Cytoplasm
  Evidence for the pathway: by sequence model
